N2-(1H-indazole-5-yl)-N6-methyl-3-nitropyridine-2,6-diamine
Homo sapiens, Comparative Toxicogenomics Database, MeSH C556094

Interactions in context:
- N2-(1H-indazole-5-yl)-N6-methyl-3-nitropyridine-2,6-diamine inhibits the reaction [cagA protein, Helicobacter pylori results in increased expression of FUT4 protein] (PMID 26427350)
- N2-(1H-indazole-5-yl)-N6-methyl-3-nitropyridine-2,6-diamine inhibits the reaction [cagA protein, Helicobacter pylori results in increased expression of HSF1 protein] (PMID 26427350)
- N2-(1H-indazole-5-yl)-N6-methyl-3-nitropyridine-2,6-diamine inhibits the reaction [solanesol promotes the reaction [HSF1 protein binds to STUB1 protein]] (PMID 25645596)
